Resveratrol (part 9 of 12)
Rattus norvegicus, Comparative Toxicogenomics Database, MeSH D000077185

- Resveratrol inhibits the reaction [Plant Preparations affects cholesterol homeostasis], in Plasma (PMID 23872130)
- [raspberry ketone co-treated with Resveratrol] inhibits the reaction [[Carbon Tetrachloride affects cholesterol metabolic process] which results in increased abundance of Cholesterol], in Plasma (PMID 37009719)
- Resveratrol affects cholesterol metabolic process, in Arteries (PMID 24513509)
- Resveratrol analog inhibits the reaction [[bisphenol A affects cholesterol metabolic process] which results in decreased abundance of Cholesterol, HDL], in Plasma (PMID 34067838)
- Resveratrol analog inhibits the reaction [[bisphenol A affects cholesterol metabolic process] which results in increased abundance of Cholesterol], in Plasma (PMID 34067838)
- Resveratrol analog inhibits the reaction [[bisphenol A affects cholesterol metabolic process] which results in increased abundance of Cholesterol, LDL], in Plasma (PMID 34067838)
- Resveratrol inhibits the reaction [[[2-cyano-N-((ethylamino)carbonyl)-2-(methoxyimino)acetamide co-treated with mancozeb] affects cholesterol metabolic process] which results in increased abundance of Cholesterol], in Serum (PMID 37009748)
- Resveratrol inhibits the reaction [[Carbon Tetrachloride affects cholesterol metabolic process] which results in increased abundance of Cholesterol], in Plasma (PMID 37009719)
- Resveratrol inhibits the reaction [[Fenitrothion affects cholesterol metabolic process] which results in decreased abundance of Cholesterol, HDL], in Serum (PMID 34968465)
- Resveratrol inhibits the reaction [[Fenitrothion affects cholesterol metabolic process] which results in increased abundance of Cholesterol], in Serum (PMID 34968465)
- Resveratrol inhibits the reaction [[Fenitrothion affects cholesterol metabolic process] which results in increased abundance of Cholesterol, LDL], in Serum (PMID 34968465)
- Resveratrol inhibits the reaction [Streptozocin affects citrate metabolic process] (PMID 25050809)
- Resveratrol inhibits the reaction [bisphenol A analog results in increased collagen fibril organization], in Endometrium (PMID 33582552)
- Resveratrol inhibits the reaction [bisphenol A results in increased collagen fibril organization], in Liver (PMID 37570835)
- Resveratrol inhibits the reaction [acetamiprid results in increased creatine kinase activity], in Serum (PMID 39067744)
- Resveratrol inhibits the reaction [Fenitrothion results in increased creatine kinase activity], in Serum (PMID 34968465)
- Resveratrol inhibits the reaction [Streptozocin results in decreased creatinine metabolic process], in Serum (PMID 22733486, 24413998)
- Resveratrol inhibits the reaction [[Streptozocin results in decreased creatinine metabolic process] which results in increased abundance of Creatinine], in Serum (PMID 22733486, 24413998)
- Resveratrol inhibits the reaction [Oxidopamine results in decreased dendrite extension], in Corpus Striatum (PMID 34302886)
- [raspberry ketone co-treated with Resveratrol] inhibits the reaction [[Carbon Tetrachloride results in increased detection of oxidative stress] which results in decreased abundance of Glutathione] (PMID 37009719)
- Resveratrol inhibits the reaction [[acetamiprid results in increased detection of oxidative stress] which results in decreased abundance of Glutathione], in Myocardium (PMID 39067744)
- Resveratrol inhibits the reaction [[acetamiprid results in increased detection of oxidative stress] which results in increased abundance of Malondialdehyde], in Myocardium (PMID 39067744)
- Resveratrol inhibits the reaction [[bisphenol A analog results in increased detection of oxidative stress] which results in decreased activity of CAT protein], in Uterus (PMID 33582552)
- Resveratrol inhibits the reaction [[bisphenol A results in increased detection of oxidative stress] which results in increased abundance of Malondialdehyde], in Liver (PMID 37570835)
- Resveratrol inhibits the reaction [[Carbon Tetrachloride results in increased detection of oxidative stress] which results in decreased abundance of Glutathione] (PMID 37009719)
- Resveratrol inhibits the reaction [[Carbon Tetrachloride results in increased detection of oxidative stress] which results in increased abundance of Malondialdehyde] (PMID 37009719)
- Resveratrol inhibits the reaction [[chromium hexavalent ion results in increased detection of oxidative stress] which results in decreased abundance of Glutathione], in Liver (PMID 35024197)
- Resveratrol inhibits the reaction [[chromium hexavalent ion results in increased detection of oxidative stress] which results in increased abundance of Malondialdehyde], in Liver (PMID 35024197)
- Resveratrol inhibits the reaction [MIR136 promotes the reaction [[Paraquat results in increased detection of oxidative stress] which results in increased abundance of Malondialdehyde]], in PC12 Cells (PMID 35236239)
- Resveratrol inhibits the reaction [MIR136 promotes the reaction [[Paraquat results in increased detection of oxidative stress] which results in increased abundance of Reactive Oxygen Species]], in PC12 Cells (PMID 35236239)
- Resveratrol inhibits the reaction [[Paraquat results in increased detection of oxidative stress] which results in increased abundance of Malondialdehyde], in PC12 Cells (PMID 35236239)
- Resveratrol inhibits the reaction [[Paraquat results in increased detection of oxidative stress] which results in increased abundance of Reactive Oxygen Species], in PC12 Cells (PMID 35236239)
- Resveratrol inhibits the reaction [chromium hexavalent ion results in increased DNA catabolic process, endonucleolytic], in Leukocytes (PMID 35024197)
- Resveratrol inhibits the reaction [bisphenol A promotes the reaction [Dietary Fats results in increased DNA modification]], in Kidney (PMID 31489946)
- Resveratrol inhibits the reaction [bisphenol A promotes the reaction [[Dietary Fats results in increased DNA modification] which results in increased abundance of 8-Hydroxy-2'-Deoxyguanosine]], in Kidney (PMID 31489946)
- Resveratrol inhibits the reaction [bisphenol A results in increased DNA modification], in Kidney (PMID 31489946)
- Resveratrol inhibits the reaction [[bisphenol A results in increased DNA modification] which results in increased abundance of 8-Hydroxy-2'-Deoxyguanosine], in Kidney (PMID 31489946)
- Resveratrol inhibits the reaction [Dietary Fats promotes the reaction [bisphenol A results in increased DNA modification]], in Kidney (PMID 31489946)
- Resveratrol inhibits the reaction [Dietary Fats promotes the reaction [[bisphenol A results in increased DNA modification] which results in increased abundance of 8-Hydroxy-2'-Deoxyguanosine]], in Kidney (PMID 31489946)
- Resveratrol inhibits the reaction [Rotenone results in decreased dopamine biosynthetic process], in Corpus Striatum (PMID 27016191)
- Resveratrol inhibits the reaction [[Oxidopamine affects dopamine metabolic process] which results in decreased abundance of Dopamine], in Substantia Nigra (PMID 34302886)
- Resveratrol inhibits the reaction [[Oxidopamine affects dopamine metabolic process] which results in decreased abundance of Dopamine], in Corpus Striatum (PMID 34302886)
- Resveratrol inhibits the reaction [[Cisplatin affects estrogen metabolic process] which results in decreased abundance of Estradiol], in Serum (PMID 33587916)
- Resveratrol inhibits the reaction [Streptozocin affects fatty acid beta-oxidation] (PMID 25050809)
- Resveratrol inhibits the reaction [Streptozocin affects fatty acid homeostasis], in Serum (PMID 25050809)
- Resveratrol inhibits the reaction [[bisphenol A affects fatty acid metabolic process] which results in increased abundance of Fatty Acids], in Serum (PMID 37570835)
- Resveratrol affects fatty acid transport, in Adipose Tissue (PMID 24012391)
- Resveratrol inhibits the reaction [dinitrophenyl-human serum albumin conjugate results in increased Fc-epsilon receptor signaling pathway], in Basophils, Cell Line, Tumor (PMID 26621445)
- Resveratrol affects foam cell differentiation, in Arteries (PMID 24513509)
- Resveratrol inhibits the reaction [[Cholesterol co-treated with Ergosterol] results in increased foam cell differentiation], in Aorta, Thoracic (PMID 25833014)
- Resveratrol inhibits the reaction [1-methylanthracene results in decreased gap junction channel activity], in Liver, Epithelial Cells, Cell Line (PMID 26023933)
- Resveratrol inhibits the reaction [1-methylfluorene results in decreased gap junction channel activity], in Liver, Epithelial Cells, Cell Line (PMID 26023933)
- Resveratrol inhibits the reaction [1-methylpyrene results in decreased gap junction channel activity], in Liver, Epithelial Cells, Cell Line (PMID 26023933)
- Resveratrol inhibits the reaction [9,10-dimethylanthracene results in decreased gap junction channel activity], in Liver, Epithelial Cells, Cell Line (PMID 26023933)
- Resveratrol inhibits the reaction [alachlor results in decreased gap junction channel activity], in Liver, Epithelial Cells, Cell Line (PMID 26023933)
- Resveratrol inhibits the reaction [DDT results in decreased gap junction channel activity], in Liver, Epithelial Cells, Cell Line (PMID 26023933)
- Resveratrol inhibits the reaction [dicumyl peroxide results in decreased gap junction channel activity], in Liver, Epithelial Cells, Cell Line (PMID 26023933)
- Resveratrol inhibits the reaction [EGF protein results in decreased gap junction channel activity], in Liver, Epithelial Cells, Cell Line (PMID 26023933)
- Resveratrol inhibits the reaction [fluoranthene results in decreased gap junction channel activity], in Liver, Epithelial Cells, Cell Line (PMID 26023933)
- Resveratrol inhibits the reaction [fluorene results in decreased gap junction channel activity], in Liver, Epithelial Cells, Cell Line (PMID 26023933)
- Resveratrol inhibits the reaction [Hexachlorocyclohexane results in decreased gap junction channel activity], in Liver, Epithelial Cells, Cell Line (PMID 26023933)
- Resveratrol inhibits the reaction [perfluorooctanoic acid results in decreased gap junction channel activity], in Liver, Epithelial Cells, Cell Line (PMID 26023933)
- Resveratrol inhibits the reaction [phenanthrene results in decreased gap junction channel activity], in Liver, Epithelial Cells, Cell Line (PMID 26023933)
- Resveratrol inhibits the reaction [pyrene results in decreased gap junction channel activity], in Liver, Epithelial Cells, Cell Line (PMID 26023933)
- Resveratrol inhibits the reaction [R 59022 results in decreased gap junction channel activity], in Liver, Epithelial Cells, Cell Line (PMID 26023933)
- Resveratrol inhibits the reaction [Tetradecanoylphorbol Acetate results in decreased gap junction channel activity], in Liver, Epithelial Cells, Cell Line (PMID 26023933)
- Resveratrol inhibits the reaction [Methoxychlor results in decreased gap junction-mediated intercellular transport], in Liver, Epithelial Cells, Cell Line (PMID 27413106)
- Resveratrol inhibits the reaction [vinclozolin results in decreased gap junction-mediated intercellular transport], in Liver, Epithelial Cells, Cell Line (PMID 27413106)
- Resveratrol inhibits the reaction [Streptozocin results in increased gluconeogenesis], in Liver (PMID 26071184)
- 6-chloro-2,3,4,9-tetrahydro-1H-carbazole-1-carboxamide inhibits the reaction [Resveratrol inhibits the reaction [Dietary Fats results in decreased glucose homeostasis]], in Duodenum (PMID 25849131)
- 6-chloro-2,3,4,9-tetrahydro-1H-carbazole-1-carboxamide inhibits the reaction [Resveratrol inhibits the reaction [[Dietary Fats results in decreased glucose homeostasis] which results in increased chemical synthesis of Glucose]], in Duodenum (PMID 25849131)
- adenosine-3',5'-cyclic phosphorothioate inhibits the reaction [Resveratrol inhibits the reaction [Dietary Fats results in decreased glucose homeostasis]], in Duodenum (PMID 25849131)
- adenosine-3',5'-cyclic phosphorothioate inhibits the reaction [Resveratrol inhibits the reaction [[Dietary Fats results in decreased glucose homeostasis] which results in increased chemical synthesis of Glucose]], in Duodenum (PMID 25849131)
- Dizocilpine Maleate inhibits the reaction [Resveratrol inhibits the reaction [Dietary Fats results in decreased glucose homeostasis]], in Solitary Nucleus (PMID 25849131)
- Dizocilpine Maleate inhibits the reaction [Resveratrol inhibits the reaction [[Dietary Fats results in decreased glucose homeostasis] which results in increased chemical synthesis of Glucose]], in Solitary Nucleus (PMID 25849131)
- dorsomorphin inhibits the reaction [Resveratrol inhibits the reaction [Dietary Fats results in decreased glucose homeostasis]], in Duodenum (PMID 25849131)
- dorsomorphin inhibits the reaction [Resveratrol inhibits the reaction [[Dietary Fats results in decreased glucose homeostasis] which results in increased chemical synthesis of Glucose]], in Duodenum (PMID 25849131)
- Resveratrol affects glucose homeostasis, in Blood (PMID 23824959)
- Resveratrol inhibits the reaction [Dietary Carbohydrates affects glucose homeostasis], in Plasma (PMID 23872130)
- Resveratrol inhibits the reaction [[Dietary Fats co-treated with Niacinamide co-treated with Streptozocin] results in decreased glucose homeostasis], in Duodenum (PMID 25849131)
- Resveratrol inhibits the reaction [[[Dietary Fats co-treated with Niacinamide co-treated with Streptozocin] results in decreased glucose homeostasis] which results in increased abundance of Blood Glucose], in Duodenum (PMID 25849131)
- Resveratrol inhibits the reaction [[[Dietary Fats co-treated with Niacinamide co-treated with Streptozocin] results in decreased glucose homeostasis] which results in increased chemical synthesis of Glucose], in Duodenum (PMID 25849131)
- Resveratrol inhibits the reaction [Dietary Fats inhibits the reaction [INS1 protein affects glucose homeostasis]], in Duodenum (PMID 25849131)
- Resveratrol inhibits the reaction [Dietary Fats results in decreased glucose homeostasis], in Duodenum (PMID 25849131)
- Resveratrol inhibits the reaction [[Dietary Fats results in decreased glucose homeostasis] which results in increased chemical synthesis of Glucose], in Duodenum (PMID 25849131)
- Resveratrol inhibits the reaction [INS1 protein inhibits the reaction [Dietary Fats results in decreased glucose homeostasis]], in Duodenum (PMID 25849131)
- Resveratrol inhibits the reaction [Plant Preparations affects glucose homeostasis], in Plasma (PMID 23872130)
- Resveratrol inhibits the reaction [Streptozocin affects glucose homeostasis], in Blood (PMID 25050809)
- Resveratrol promotes the reaction [INS1 protein results in increased glucose homeostasis], in Duodenum (PMID 25849131)
- Resveratrol results in increased glucose homeostasis, in Duodenum (PMID 25849131)
- [Resveratrol results in increased glucose homeostasis] which results in decreased chemical synthesis of Glucose, in Liver (PMID 25849131)
- S961 peptide inhibits the reaction [Resveratrol inhibits the reaction [Dietary Fats results in decreased glucose homeostasis]], in Hypothalamus (PMID 25849131)
- S961 peptide inhibits the reaction [Resveratrol inhibits the reaction [[Dietary Fats results in decreased glucose homeostasis] which results in increased chemical synthesis of Glucose]], in Hypothalamus (PMID 25849131)
- SIRT1 protein promotes the reaction [Resveratrol inhibits the reaction [Dietary Fats results in decreased glucose homeostasis]], in Duodenum (PMID 25849131)
- SIRT1 protein promotes the reaction [Resveratrol inhibits the reaction [[Dietary Fats results in decreased glucose homeostasis] which results in increased chemical synthesis of Glucose]], in Duodenum (PMID 25849131)
- Tetracaine inhibits the reaction [Resveratrol inhibits the reaction [Dietary Fats results in decreased glucose homeostasis]], in Duodenum (PMID 25849131)
- Tetracaine inhibits the reaction [Resveratrol inhibits the reaction [[Dietary Fats results in decreased glucose homeostasis] which results in increased chemical synthesis of Glucose]], in Duodenum (PMID 25849131)
- Resveratrol inhibits the reaction [[[2-cyano-N-((ethylamino)carbonyl)-2-(methoxyimino)acetamide co-treated with mancozeb] affects glucose metabolic process] which results in decreased abundance of Glucose], in Serum (PMID 37009748)
- 2-(4-morpholinyl)-8-phenyl-4H-1-benzopyran-4-one inhibits the reaction [Resveratrol inhibits the reaction [[Cadmium Chloride affects glutathione biosynthetic process] which results in decreased abundance of Glutathione]], in Hippocampus, Neurons, Cells, Cultured (PMID 31433112)
- 6-chloro-2,3,4,9-tetrahydro-1H-carbazole-1-carboxamide inhibits the reaction [[Resveratrol affects glutathione biosynthetic process] which results in increased abundance of Glutathione], in Hippocampus, Neurons, Cells, Cultured (PMID 31433112)
- 6-chloro-2,3,4,9-tetrahydro-1H-carbazole-1-carboxamide inhibits the reaction [Resveratrol inhibits the reaction [[Cadmium Chloride affects glutathione biosynthetic process] which results in decreased abundance of Glutathione]], in Hippocampus, Neurons, Cells, Cultured (PMID 31433112)
- dorsomorphin inhibits the reaction [Resveratrol inhibits the reaction [[Cadmium Chloride affects glutathione biosynthetic process] which results in decreased abundance of Glutathione]], in Hippocampus, Neurons, Cells, Cultured (PMID 31433112)
- Resveratrol affects glutathione biosynthetic process, in Hippocampus (PMID 31433112)
- Resveratrol affects glutathione biosynthetic process, in Hippocampus, Neurons, Cells, Cultured (PMID 31433112)
- [Resveratrol affects glutathione biosynthetic process] which results in increased abundance of Glutathione, in Hippocampus (PMID 31433112)
- [Resveratrol affects glutathione biosynthetic process] which results in increased abundance of Glutathione, in Hippocampus, Neurons, Cells, Cultured (PMID 31433112)
- Resveratrol inhibits the reaction [Ammonia results in decreased glutathione biosynthetic process], in Cerebellum, Neurons, Cells, Cultured (PMID 26003724)
- Resveratrol inhibits the reaction [[Cadmium Chloride affects glutathione biosynthetic process] which results in decreased abundance of Glutathione], in Hippocampus (PMID 31433112)
- Resveratrol inhibits the reaction [[Cadmium Chloride affects glutathione biosynthetic process] which results in decreased abundance of Glutathione], in Hippocampus, Neurons, Cells, Cultured (PMID 31433112)
- Resveratrol inhibits the reaction [[Cadmium Chloride affects glutathione biosynthetic process] which results in increased abundance of Glutathione Disulfide], in Hippocampus (PMID 31433112)
- Resveratrol inhibits the reaction [Diethylhexyl Phthalate results in decreased glutathione biosynthetic process], in Testis (PMID 26361869)
- Resveratrol inhibits the reaction [Glucose results in decreased glutathione biosynthetic process], in Myocytes, Cardiac, Cells, Cultured (PMID 26054749)
- Resveratrol inhibits the reaction [Glucose results in decreased glutathione biosynthetic process], in Muscle, Smooth, Vascular, Cells, Cultured (PMID 24971582)
- Resveratrol inhibits the reaction [manganese chloride results in decreased glutathione biosynthetic process], in PC12 Cells (PMID 29222055)
- Resveratrol inhibits the reaction [Monocrotophos results in decreased glutathione biosynthetic process], in PC12 Cells (PMID 23833438)
- Resveratrol inhibits the reaction [Streptozocin results in decreased glutathione biosynthetic process], in Brain (PMID 25191525)
- zinc protoporphyrin inhibits the reaction [Resveratrol inhibits the reaction [Ammonia results in decreased glutathione biosynthetic process]], in Cerebellum, Neurons, Cells, Cultured (PMID 26003724)
- [Fenofibrate co-treated with Resveratrol] affects glutathione metabolic process, in Liver (PMID 26973390)
- [[Fenofibrate co-treated with Resveratrol] affects glutathione metabolic process] which results in increased abundance of Glutathione, in Liver (PMID 26973390)
- [Niacinamide co-treated with Resveratrol] inhibits the reaction [[[Aflatoxin B1 co-treated with Ethanol] affects glutathione metabolic process] which results in decreased abundance of Glutathione], in Liver (PMID 32894639)
- Resveratrol affects glutathione metabolic process (PMID 25050809)
- Resveratrol affects glutathione metabolic process, in Lung (PMID 16488442)
- Resveratrol affects glutathione metabolic process, in Kidney (PMID 16488442)
- Resveratrol affects glutathione metabolic process, in Testis (PMID 26348076)
- Resveratrol affects glutathione metabolic process, in Liver (PMID 22627169)
- [Resveratrol affects glutathione metabolic process] which results in increased abundance of Glutathione, in Lung (PMID 16488442)
- [Resveratrol affects glutathione metabolic process] which results in increased abundance of Glutathione, in Kidney (PMID 16488442)
- [Resveratrol affects glutathione metabolic process] which results in increased abundance of Glutathione, in Testis (PMID 26348076)
- [Resveratrol affects glutathione metabolic process] which results in increased abundance of Glutathione, in Liver (PMID 22627169)
- [Resveratrol analog co-treated with bisphenol A] affects glutathione metabolic process, in Liver (PMID 34067838)
- [[Resveratrol analog co-treated with bisphenol A] affects glutathione metabolic process] which results in increased abundance of Glutathione, in Liver (PMID 34067838)
- Resveratrol inhibits the reaction [[[Aflatoxin B1 co-treated with Ethanol] affects glutathione metabolic process] which results in decreased abundance of Glutathione], in Liver (PMID 32894639)
- Resveratrol inhibits the reaction [Ammonia results in increased glutathione metabolic process], in Astrocytes, Cell Line, Tumor (PMID 26318273)
- Resveratrol inhibits the reaction [[Ammonia results in increased glutathione metabolic process] which results in decreased abundance of Glutathione], in Astrocytes, Cell Line, Tumor (PMID 26318273)
- Resveratrol inhibits the reaction [Arsenic Trioxide affects glutathione metabolic process], in Heart (PMID 24327821)
- Resveratrol inhibits the reaction [Arsenic Trioxide affects glutathione metabolic process], in Heart Ventricles, Myocytes, Cardiac, Cells, Cultured (PMID 25144547)
- Resveratrol inhibits the reaction [[Arsenic Trioxide affects glutathione metabolic process] which results in decreased abundance of Glutathione], in Heart Ventricles, Myocytes, Cardiac, Cells, Cultured (PMID 25144547)
- Resveratrol inhibits the reaction [[Blood Glucose deficiency co-treated with Oxygen deficiency] affects glutathione metabolic process], in Ileum (PMID 29427784)
- Resveratrol inhibits the reaction [[[Blood Glucose deficiency co-treated with Oxygen deficiency] affects glutathione metabolic process] which results in decreased abundance of Glutathione], in Ileum (PMID 29427784)
- Resveratrol inhibits the reaction [[Cisplatin affects glutathione metabolic process] which results in decreased abundance of Glutathione], in Ovary (PMID 33587916)
- Resveratrol inhibits the reaction [[Cisplatin affects glutathione metabolic process] which results in decreased abundance of Glutathione], in Uterus (PMID 33587916)
- Resveratrol inhibits the reaction [Fluoxetine affects glutathione metabolic process], in Testis (PMID 26348076)
- Resveratrol inhibits the reaction [[Fluoxetine affects glutathione metabolic process] which results in decreased abundance of Glutathione], in Testis (PMID 26348076)
- Resveratrol inhibits the reaction [[Hydrogen Peroxide co-treated with Enzymes and Coenzymes] promotes the reaction [Flutamide affects glutathione metabolic process]], in Hepatocytes, Cells, Cultured (PMID 25371773)
- Resveratrol inhibits the reaction [[Hydrogen Peroxide co-treated with Enzymes and Coenzymes] promotes the reaction [[Flutamide affects glutathione metabolic process] which results in decreased abundance of Glutathione]], in Hepatocytes, Cells, Cultured (PMID 25371773)
- Resveratrol inhibits the reaction [[Oxidopamine affects glutathione metabolic process] which results in decreased abundance of Glutathione], in Substantia Nigra (PMID 34302886)
- Resveratrol inhibits the reaction [[Oxidopamine affects glutathione metabolic process] which results in decreased abundance of Glutathione], in Corpus Striatum (PMID 34302886)
- Resveratrol inhibits the reaction [poly(methyl vinyl ether-co-maleic anhydride) affects glutathione metabolic process], in Ileum (PMID 29427784)
- Resveratrol inhibits the reaction [[poly(methyl vinyl ether-co-maleic anhydride) affects glutathione metabolic process] which results in decreased abundance of Glutathione], in Ileum (PMID 29427784)
- Resveratrol inhibits the reaction [Streptozocin affects glutathione metabolic process], in Liver (PMID 26286521)
- Resveratrol inhibits the reaction [[Streptozocin affects glutathione metabolic process] which results in decreased abundance of Glutathione], in Liver (PMID 26286521)
- Resveratrol results in increased glutathione metabolic process, in Astrocytes, Cell Line, Tumor (PMID 26318273)
- [Resveratrol results in increased glutathione metabolic process] which results in increased abundance of Glutathione, in Astrocytes, Cell Line, Tumor (PMID 26318273)
- zinc protoporphyrin inhibits the reaction [Resveratrol inhibits the reaction [Ammonia results in increased glutathione metabolic process]], in Astrocytes, Cell Line, Tumor (PMID 26318273)
- zinc protoporphyrin inhibits the reaction [Resveratrol inhibits the reaction [[Ammonia results in increased glutathione metabolic process] which results in decreased abundance of Glutathione]], in Astrocytes, Cell Line, Tumor (PMID 26318273)
- zinc protoporphyrin inhibits the reaction [Resveratrol results in increased glutathione metabolic process], in Astrocytes, Cell Line, Tumor (PMID 26318273)
- zinc protoporphyrin inhibits the reaction [[Resveratrol results in increased glutathione metabolic process] which results in increased abundance of Glutathione], in Astrocytes, Cell Line, Tumor (PMID 26318273)
- [Fish Oils co-treated with Resveratrol] inhibits the reaction [Dietary Fats results in decreased glutathione peroxidase activity], in Aorta (PMID 23551926)
- [Fish Oils co-treated with Resveratrol] inhibits the reaction [Dietary Fats results in decreased glutathione peroxidase activity], in Myocardium (PMID 23551926)
- [Niacinamide co-treated with Resveratrol] inhibits the reaction [[Ethanol co-treated with Aflatoxin B1] results in decreased glutathione peroxidase activity], in Liver (PMID 32894639)
- Resveratrol affects the reaction [sulfoxaflor results in decreased glutathione peroxidase activity], in Thymus Gland (PMID 33733559)
- [Resveratrol co-treated with Streptozocin] results in increased glutathione peroxidase activity, in Liver (PMID 24740756)
- Resveratrol inhibits the reaction [Ceruletide results in decreased glutathione peroxidase activity], in Pancreas (PMID 24234420)
- Resveratrol inhibits the reaction [Cisplatin results in decreased glutathione peroxidase activity], in Ovary (PMID 33587916)
- Resveratrol inhibits the reaction [Cisplatin results in decreased glutathione peroxidase activity], in Uterus (PMID 33587916)
- Resveratrol inhibits the reaction [Diazinon results in decreased glutathione peroxidase activity], in Liver (PMID 35403302)
- Resveratrol inhibits the reaction [Dietary Fats results in decreased glutathione peroxidase activity], in Myocardium (PMID 23551926)
- Resveratrol inhibits the reaction [Dietary Fats results in decreased glutathione peroxidase activity], in Aorta (PMID 23551926)
- Resveratrol inhibits the reaction [[Ethanol co-treated with Aflatoxin B1] results in decreased glutathione peroxidase activity], in Liver (PMID 32894639)
- Resveratrol inhibits the reaction [Glucose results in decreased glutathione peroxidase activity], in Myocytes, Cardiac, Cells, Cultured (PMID 26054749)
- Resveratrol inhibits the reaction [Rotenone results in decreased glutathione peroxidase activity], in Corpus Striatum (PMID 27016191)
- Resveratrol inhibits the reaction [Streptozocin results in decreased glutathione peroxidase activity], in Testis (PMID 26499206)
- Resveratrol inhibits the reaction [sulfoxaflor results in decreased glutathione peroxidase activity], in Spleen (PMID 33733559)
- [Niacinamide co-treated with Resveratrol] inhibits the reaction [[Aflatoxin B1 co-treated with Ethanol] results in decreased glutathione transferase activity], in Liver (PMID 32894639)
- Resveratrol inhibits the reaction [[Aflatoxin B1 co-treated with Ethanol] results in decreased glutathione transferase activity], in Liver (PMID 32894639)
- Resveratrol results in increased glutathione transferase activity, in Liver (PMID 25905778)
- [Streptozocin co-treated with Resveratrol] results in increased glutathione transferase activity, in Liver (PMID 25905778)
- Resveratrol inhibits the reaction [1-Naphthylisothiocyanate results in decreased glutathione transport], in Bile (PMID 25418378)
- Resveratrol affects glycerol biosynthetic process from pyruvate, in Adipose Tissue (PMID 23824959)
- Resveratrol analog inhibits the reaction [bisphenol A results in increased hemopoiesis], in Liver, Portal Vein (PMID 34067838)
- Resveratrol inhibits the reaction [Niacinamide results in increased histone H3 acetylation], in Aorta (PMID 23422569)
- Resveratrol inhibits the reaction [sirtinol results in increased histone H3 acetylation], in Aorta (PMID 23422569)
- Resveratrol results in decreased histone H3 acetylation, in Aorta (PMID 23422569)
- Resveratrol inhibits the reaction [Phenylephrine results in increased histone H3-K14 acetylation], in Myocytes, Cardiac, Cells, Cultured (PMID 23297412)
- Resveratrol inhibits the reaction [Dexamethasone results in increased histone H3-K9 acetylation], in Hippocampus (PMID 33619658)
